DHB-glycyl-DhbF (cpd36647) in ModelSEED biochemistry

formula C23H33N4O12PR2S, charge 0; SMILES *[NH2+][C@@H](COP(=O)([O-])OCC(C)(C)[C@@H](O)C(=O)NCCC(=O)NCCSC(=O)CNC(=O)c1cccc(O)c1O)C(*)=O

Synonyms: a 2,3-dihydroxybenzoyl-glycyl-[DhbF non-ribosomal peptide synthase]

MetaCyc DHB-glycyl-DhbF

Formed in:
- 2,3-dihydroxybenzoate-VibB + Glycyl-DhbF <=> ACP + DHB-glycyl-DhbF (rxn42579)
Consumed in:
- DHB-glycyl-DhbF + Threonyl-DhbF <=> H+ + ACP + DHB-glycyl-arginyl-DhbF (rxn48248)